Organism: Homo sapiens
Location: Endoplasmic reticulum lumen
General function: Involved in calcium ion binding
Specific function: May regulate calcium-dependent activities in the endoplasmic reticulum lumen or post-ER compartment

Associated metabolites:
Calcium

Gene Ontology:
Function: cation binding; calcium ion binding; ion binding; metal ion binding; binding

References:
PMID 19159218, PMID 15489334, PMID 19608861, PMID 16959974, PMID 16554811, PMID 8586628

Protein: Reticulocalbin-1 (gene RCN1, UniProt Q15293, HMDBP07964, locus 11p13)